InlB-mediated entry of Listeria monocytogenes into host cell

Organism: Homo sapiens
Source: Reactome R-HSA-8875360; GO: symbiont entry into host cell (GO:0046718)

InlB, a cell wall protein of Listeria monocytogenes, binds MET receptor, acting as an HGF agonist (Shen et al. 2000, Veiga and Cossart 2005). Listeria monocytogenes InlB proteins dimerize through their leucine-rich repeat regions (LRRs), promoting dimerization of MET receptors that they are bound to (Ferraris et al. 2010). InlB-induced MET receptor dimerization is followed by MET trans-autophosphorylation and activation of downstream RAS/RAF/MAPK signaling and PI3K/AKT signaling (Niemann et al. 2007, Ferraris et al. 2010). InlB-bound phosphorylated MET receptor recruits the E3 ubiquitin ligase CBL through GRB2. CBL-mediated monoubiquitination of InlB-bound MET promotes endocytosis and entry of Listeria monocytogenes to host cells (Veiga and Cossart 2005). CIN85 is necessary for endocytosis-mediated entry of Listeria monocytogenes triggered by CBL-mediated monoubiquitination of MET (Veiga and Cossart 2005). Proteins involved in clathrin-mediated endocytosis EPS15 and HGS (Hrs) are both necessary for CBL and MET-mediated entry of Listeria monocytogenes into host cells (Veiga and Cossart 2005).
A potential coreceptor role of CD44 in InlB-mediated MET activation is contradictory (Jung et al. 2009, Dortet et al. 2010).
Evidence (PubMed): 11081636, 19900460, 17662939, 20670691, 16113677, 19432801

Parent pathway: Listeria monocytogenes entry into host cells

Steps in order:

1. InlB binds MET
Inputs: MET [plasma membrane] + Internalin B [peptidoglycan-based cell wall]
Outputs: InlB:MET [plasma membrane]
InlB, a cell wall protein of Listeria monocytogenes, binds MET receptor, acting as an HGF agonist. InlB interacts with the extracellular portion of MET via two interfaces: the leucine rich repeat region (LRR) of InlB interacts with the Ig1 repeat of MET, while the inter-repeat (IR) region of InlB interacts with the Sema domain of MET (Shen et al. 2000, Veiga and Cossart 2005, Niemann et al. 2007).
Where:
  Internalin B = any of InlB
  InlB:MET = complex of MET, Internalin B
Evidence (PubMed): 11081636, 17662939, 16113677
Leads to: step 2

2. InlB promotes MET dimerization
Inputs: 2 InlB:MET
Outputs: InlB:MET dimer
Compartment: plasma membrane
Listeria monocytogenes InlB proteins dimerize through their leucine-rich repeat regions (LRRs), promoting dimerization of their associated MET receptors (Ferraris et al. 2010).
Where:
  InlB:MET dimer = complex of 2 InlB:MET
Evidence (PubMed): 19900460
Leads to: step 3

3. InlB:MET dimer trans-autophophorylates
Inputs: 8 ATP [cytosol] + InlB:MET dimer [plasma membrane]
Outputs: 8 ADP [cytosol] + InlB:p-4Y-MET dimer [plasma membrane]
Catalyst: InlB:MET dimer [plasma membrane], protein tyrosine kinase activity (EC 2.7.10.2)
MET bound to Listeria monocytogenes InlB protein undergoes trans-autophosphorylation. Phosphorylation at tyrosine residues Y1234 and Y1235 in the activation loop of the kinase domain of MET was specifically demonstrated. As InlB-activated MET activates downstream signaling by ERKs (MAPKs) and PI3K/AKT, MET is presumably phosphorylated on GRB2 and GAB1 docking sites Y1349 and Y1356, respectively (Niemann et al. 2007, Ferraris et al. 2010).
Where:
  InlB:p-4Y-MET dimer = complex of 2 InlB:p-4Y-MET
  InlB:p-4Y-MET = complex of p-4Y-MET {O4'-phospho-L-tyrosine at 1234, O4'-phospho-L-tyrosine at 1235, O4'-phospho-L-tyrosine at 1349, O4'-phospho-L-tyrosine at 1356}, Internalin B
Evidence (PubMed): 19900460, 17662939
Leads to: step 4

4. CBL binds InlB-activated MET
Inputs: InlB:p-4Y-MET dimer [plasma membrane] + CBL:GRB2 [cytosol]
Outputs: InlB:p-4Y-MET dimer:GRB2-1:CBL [plasma membrane]
GRB2 is needed for the recruitment of CBL to the complex of Listeria monocytogenes InlB protein and phosphorylated MET receptor (Veiga and Cossart 2005).
Where:
  CBL:GRB2 = complex of CBL, GRB2-1
  InlB:p-4Y-MET dimer:GRB2-1:CBL = complex of CBL:GRB2, InlB:p-4Y-MET dimer
Evidence (PubMed): 16113677
Leads to: step 5

5. InlB-activated MET phosphorylates CBL
Inputs: InlB:p-4Y-MET dimer:GRB2-1:CBL [plasma membrane] + ATP [cytosol]
Outputs: ADP [cytosol] + InlB:p-4Y-MET dimer:GRB2-1:p-Y-CBL [plasma membrane]
Catalyst: InlB:p-4Y-MET dimer:GRB2-1:CBL [plasma membrane], protein tyrosine kinase activity (active unit: InlB:p-4Y-MET dimer) (EC 2.7.10.2)
Binding of InlB to MET receptor induces CBL phosphorylation on tyrosine residue(s). Based on the analogy with HGF-induced MET signaling, MET receptor activated by binding of the Listeria monocytogenes protein InlB phosphorylates CBL, promoting stronger interaction of CBL with MET (Peschard et al. 2001, Petrelli et al. 2002).
Where:
  InlB:p-4Y-MET dimer:GRB2-1:p-Y-CBL = complex of InlB:p-4Y-MET dimer, p-Y-CBL:GRB2
  p-Y-CBL:GRB2 = complex of GRB2-1, p-Y-CBL
  p-Y-CBL: with O4'-phospho-L-tyrosine
Evidence (PubMed): 11894096, 11741535
Leads to: step 6

6. CBL monoubiquitinates InlB-bound MET
Inputs: InlB:p-4Y-MET dimer:GRB2-1:p-Y-CBL [plasma membrane] + 2 ubiquitin [cytosol]
Outputs: InlB:MonoUb-K,p-4Y-MET dimer:GRB2-1:p-Y-CBL [plasma membrane]
Catalyst: InlB:p-4Y-MET dimer:GRB2-1:p-Y-CBL [plasma membrane], ubiquitin protein ligase activity (active unit: p-Y-CBL) (EC 2.3.2.-)
CBL promotes monoubiquitination of MET receptor that is activated by binding of the Listeria monocytogenes cell wall protein InlB. CBL-mediated monoubiquitination of MET promotes endocytosis and entry of Listeria monocytogenes into host cells (Veiga and Cossart 2005).
Where:
  ubiquitin = any of RPS27A(1-76), UBA52(1-76), UBB(1-76), UBB(77-152), UBB(153-228), UBC(1-76), UBC(77-152), UBC(153-228), UBC(229-304), UBC(305-380), UBC(381-456), UBC(457-532), UBC(533-608), UBC(609-684)
  InlB:MonoUb-K,p-4Y-MET dimer:GRB2-1:p-Y-CBL = complex of InlB:MonoUb-K,p-4Y-MET dimer, p-Y-CBL:GRB2
  InlB:MonoUb-K,p-4Y-MET dimer = complex of 2 InlB:MonoUb-K,p-4Y-MET
  InlB:MonoUb-K,p-4Y-MET = complex of MonoUb-K,p-4Y-MET, Internalin B, ubiquitin
  MonoUb-K,p-4Y-MET: with O4'-phospho-L-tyrosine at 1234, O4'-phospho-L-tyrosine at 1235, O4'-phospho-L-tyrosine at 1349, O4'-phospho-L-tyrosine at 1356, ubiquitinylated lysine
Evidence (PubMed): 16113677
Leads to: step 7

7. CBL recruits CIN85:endophilin complex to InlB-bound MET
Inputs: InlB:MonoUb-K,p-4Y-MET dimer:GRB2-1:p-Y-CBL [plasma membrane] + CIN85:endophilin [cytosol]
Outputs: InlB:MonoUb-K,p-4Y-MET dimer:GRB2-1:p-Y-CBL:CIN85:endophilin [plasma membrane]
CIN85 is necessary for endocytosis-mediated entry of Listeria monocytogenes triggered by CBL-mediated monoubiquitination of MET receptor activated by binding to the bacterial cell wall protein InlB (Veiga et al. 2005). Based on the analogy with HGF-activated MET signaling (Petrelli et al. 2002), CBL recruits the complex of CIN85 and endophilin to Listeria-engaged MET.
Where:
  CIN85:endophilin = complex of SH3KBP1 tetramer, SH3GLs
  SH3KBP1 tetramer = complex of 4 SH3KBP1
  SH3GLs = any of SH3GL2 dimer, SH3GL1 dimer, SH3GL3 dimer
  SH3GL2 dimer = complex of 2 SH3GL2
  SH3GL1 dimer = complex of 2 SH3GL1
  SH3GL3 dimer = complex of 2 SH3GL3
  InlB:MonoUb-K,p-4Y-MET dimer:GRB2-1:p-Y-CBL:CIN85:endophilin = complex of InlB:MonoUb-K,p-4Y-MET dimer:GRB2-1:p-Y-CBL, CIN85:endophilin
Evidence (PubMed): 11894096, 16113677
Leads to: step 8

8. EPS15 and HGS bind CBL-monoubiquitinated MET engaged with Listeria InlB
Inputs: EPS15:HGS:STAM [cytosol] + InlB:MonoUb-K,p-4Y-MET dimer:GRB2-1:p-Y-CBL:CIN85:endophilin [plasma membrane]
Outputs: InlB:MonoUb-K,p-4Y-MET:GRB2-1:p-Y-CBL:CIN85:endophilin:EPS15:HGS:STAM [plasma membrane]
Proteins involved in clathrin-mediated endocytosis EPS15 and HGS (Hrs) are both necessary for CBL and MET-mediated entry of Listeria monocytogenes into host cells (Veiga and Cossart 2005). Based on the analogy with HGF-activated MET signaling (Bache et al. 2003, Row et al. 2005, Parachoniak et al. 2009), HGS and EPS15, in complex with STAM proteins, bind to MET receptor monoubiquitinated by CBL upon MET receptor activation by the Listeria monocytogenes InlB protein.
Where:
  EPS15:HGS:STAM = complex of HGS, STAM, Eps15
  STAM = any of STAM, STAM2
  InlB:MonoUb-K,p-4Y-MET:GRB2-1:p-Y-CBL:CIN85:endophilin:EPS15:HGS:STAM = complex of EPS15:HGS:STAM, InlB:MonoUb-K,p-4Y-MET dimer:GRB2-1:p-Y-CBL:CIN85:endophilin
Evidence (PubMed): 19109251, 12551915, 15828871, 16113677

Participating genes (15): CBL, EPS15, GRB2, HGS, MET, RPS27A, SH3GL1, SH3GL2, SH3GL3, SH3KBP1, STAM, STAM2, UBA52, UBB, UBC
Listeria monocytogenes EGD-e genes: inlB
Listeria monocytogenes EGD genes: inlB